Curated lipid reactions of one Mycobacterium tuberculosis H37Rv enzyme (SwissLipids):

1. 2 H+ + hexanoyl-CoA + 2 malonyl-CoA => 2 CO2 + 3 CoA + 4-hydroxy-6-pentylpyran-2-one (RHEA:43453)
2. dodecanoyl-CoA + 2 H+ + 2 malonyl-CoA => 3 CoA + 2 CO2 + 4-hydroxy-6-undecylpyran-2-one (RHEA:43461)
3. 3 malonyl-CoA + 3 H+ + dodecanoyl-CoA => 3 CO2 + 4 CoA + 4-hydroxy-6-(2-oxotridecyl)pyran-2-one (RHEA:43369)
4. hexadecanoyl-CoA + 2 H+ + 2 malonyl-CoA => 2 CO2 + 4-hydroxy-6-pentadecylpyran-2-one + 3 CoA (RHEA:44261)
5. 3 malonyl-CoA + 3 H+ + hexadecanoyl-CoA => 4-hydroxy-6-(2-oxoheptadecyl)pyran-2-one + 3 CO2 + 4 CoA (RHEA:44269)
6. eicosanoyl-CoA + 2 H+ + 2 malonyl-CoA => 4-hydroxy-6-nonadecylpyran-2-one + 3 CoA + 2 CO2 (RHEA:44265)
7. octadecanoyl-CoA + 3 malonyl-CoA + 3 H+ => 3 CO2 + 4-hydroxy-6-(2-oxononadecyl)pyran-2-one + 4 CoA (RHEA:44273)
8. octadecanoyl-CoA + 2 malonyl-CoA + 2 H+ => 2 CO2 + 3 CoA + 4-hydroxy-6-heptadecylpyran-2-one (RHEA:44281)
9. 3 malonyl-CoA + 3 H+ + eicosanoyl-CoA => 4 CoA + 4-hydroxy-6-(2-oxohenicosyl)pyran-2-one + 3 CO2 (RHEA:44277)
10. 2 H+ + octanoyl-CoA + 2 malonyl-CoA => 3 CoA + 4-hydroxy-6-heptylpyran-2-one + 2 CO2 (RHEA:44285)
11. 3-hydroxytetradecanoyl-CoA + 2 H+ + 2 malonyl-CoA => 2 CO2 + 4-hydroxy-6-(2-hydroxytridecyl)-pyran-2-one + 3 CoA (RHEA:45857)
12. 12-hydroxyoctadecanoyl-CoA + 2 malonyl-CoA + 2 H+ => 2 CO2 + 3 CoA + 4-hydroxy-6-(11-hydroxyheptadecyl)-pyran-2-one (RHEA:45861)
13. 16-hydroxyhexadecanoyl-CoA + 2 H+ + 2 malonyl-CoA => 2 CO2 + 3 CoA + 4-hydroxy-6-(15-hydroxypentadecyl)-pyran-2-one (RHEA:45865)
14. 9-decenoyl-CoA + 2 malonyl-CoA + 2 H+ => 3 CoA + 2 CO2 + 4-hydroxy-6-(non-8-en-1-yl)-pyran-2-one (RHEA:45869)
15. 15-hydroxypentadecanoyl-CoA + 2 malonyl-CoA + 2 H+ => 4-hydroxy-6-(14-hydroxytetradecyl)-pyran-2-one + 3 CoA + 2 CO2 (RHEA:45873)
16. 2-methylhexadecanoyl-CoA + 2 malonyl-CoA + 2 H+ => 3 CoA + 2 CO2 + 6-(hexadecan-2-yl)-4-hydroxy-pyran-2-one (RHEA:45877)
17. 3-methylundecanoyl-CoA + 2 H+ + 2 malonyl-CoA => 3 CoA + 4-hydroxy-6-(2-methyldecyl)-pyran-2-one + 2 CO2 (RHEA:45881)
18. 2 H+ + 12-methyloctadecanoyl-CoA + 2 malonyl-CoA => 2 CO2 + 4-hydroxy-6-(11-methylheptadecyl)-pyran-2-one + 3 CoA (RHEA:45885)
19. 2 H+ + 12-methyltridecanoyl-CoA + 2 malonyl-CoA => 2 CO2 + 4-hydroxy-6-(11-methyldodecyl)-pyran-2-one + 3 CoA (RHEA:45889)
20. 3 malonyl-CoA + 12-hydroxyoctadecanoyl-CoA + 3 H+ => 4-hydroxy-6-(13-hydroxy-2-oxononadecyl)pyran-2-one + 4 CoA + 3 CO2 (RHEA:45917)
21. 3 H+ + 3 malonyl-CoA + 16-hydroxyhexadecanoyl-CoA => 4 CoA + 4-hydroxy-6-(17-hydroxy-2-oxoheptadecyl)pyran-2-one + 3 CO2 (RHEA:45921)
22. 3 malonyl-CoA + 3 H+ + 9-decenoyl-CoA => 4-hydroxy-6-(2-oxoundec-10-en-1-yl)pyran-2-one + 3 CO2 + 4 CoA (RHEA:45925)
23. 15-hydroxypentadecanoyl-CoA + 3 H+ + 3 malonyl-CoA => 3 CO2 + 4 CoA + 4-hydroxy-6-(16-hydroxy-2-oxohexadecyl)pyran-2-one (RHEA:45929)
24. 3 H+ + 2-methylhexadecanoyl-CoA + 3 malonyl-CoA => 4 CoA + 4-hydroxy-6-(3-methyl-2-oxoheptadecyl)pyran-2-one + 3 CO2 (RHEA:45933)
25. 3 malonyl-CoA + 3 H+ + 3-methylundecanoyl-CoA => 4 CoA + 4-hydroxy-6-(4-methyl-2-oxododecyl)pyran-2-one + 3 CO2 (RHEA:45937)
26. 3 malonyl-CoA + 12-methyloctadecanoyl-CoA + 3 H+ => 4 CoA + 4-hydroxy-6-(13-methyl-2-oxononadecyl)pyran-2-one + 3 CO2 (RHEA:45941)
27. 3 malonyl-CoA + 3 H+ + 12-methyltridecanoyl-CoA => 4 CoA + 4-hydroxy-6-(13-methyl-2-oxotetradecyl)pyran-2-one + 3 CO2 (RHEA:45945)

Name of this entry: pks18 (Alpha-pyrone synthesis polyketide synthase-like Pks18, P9WPF1), Mycobacterium tuberculosis H37Rv.